# Inlexisertib (USAN/INN)
KEGG drug D13122

[Properties]
- Formula: C26H36F3N7O2
- Exact mass: 535.2883
- Mol weight: 535.60

[Efficacy]
- Antineoplastic, ULK kinase (serine/threonine kinase) inhibitor

[Targets]
- ULK1
- ULK2

[Pathways of the targets]
- Mitophagy - animal (hsa04137)
- Autophagy - animal (hsa04140)
- mTOR signaling pathway (hsa04150)

[Classification]
- Target-based classification of drugs > Protein kinases > Serine/threonine kinases > Other > ULK1
- Target-based classification of drugs > Protein kinases > Serine/threonine kinases > Other > ULK2

[Cross-references]
- CAS: 2543673-19-2
- PubChem: 513757659
